Functional category: Secondary metabolites biosynthesis, transport and catabolism
Species: Bacteria and Archaea
Database: COG database 2024

Orthologous groups:
- AcuC: Acetoin utilization deacetylase AcuC or a related deacetylase (COG0123)
- GloA: Glyoxalase, catechol 2,3-dioxygenase or related enzyme, vicinal oxygen chelate (VOC) family (COG0346)
- DLH: Dienelactone hydrolase (COG0412)
- Maf: 7-methyl-GTP pyrophosphatase and related NTP pyrophosphatases, Maf/HAM1 superfamily (COG0424)
- SmtA: SAM-dependent methyltransferase SmtA (CmoB moved to COG2228) (COG0500)
- ARA1: Aldo/keto reductase, related to diketogulonate reductase (COG0656)
- EntF: EntF, seryl-AMP synthase component  of non-ribosomal peptide synthetase (COG1020)
- EntE: EntE, 2,3-dihydroxybenzoate-AMP synthase component of non-ribosomal peptide synthetase (COG1021)
- HutI: Imidazolonepropionase or related amidohydrolase (COG1228)
- Phytoene dehydrogenase-related protein (COG1233)
- EntB1: Isochorismate hydrolase (COG1535)
- BpsA: Aminopropyltransferase BpsA, N(4)-bis(aminopropyl)spermidine biosynthesis (COG1568)
- YvaK: Esterase/lipase (COG1647)
- PptA: Phenylpyruvate tautomerase PptA, 4-oxalocrotonate tautomerase family (COG1942)
- BDS1: Alkyl sulfatase BDS1 and related hydrolases, metallo-beta-lactamase superfamily (COG2015)
- PaaI: Acyl-CoA thioesterase PaaI, contains HGG motif (COG2050)
- CypX: Cytochrome P450 (COG2124)
- CurA: NADPH-dependent curcumin reductase CurA (COG2130)
- NhoA: Arylamine N-acetyltransferase (COG2162)
- TauD: Taurine dioxygenase, alpha-ketoglutarate-dependent (COG2175)
- YbfO: Erythromycin esterase homolog (COG2312)
- DinB: Bacillithiol/mycothiol S-transferase BstA/DinB, DinB/YfiT family (unrelated to E. coli DinB) (COG2318)
- YciI: YciI superfamily enzyme, includes 5-CHQ dehydrochlorinase, contains active-site pHis (COG2350)
- PvdQ: Acyl-homoserine lactone (AHL) acylase PvdQ (COG2366)
- YoaI: Aromatic ring hydroxylase (COG2368)
- CatE: Catechol-2,3-dioxygenase (COG2514)
- Ca2+-binding protein, RTX toxin-related (COG2931)
- EntD: 4'-phosphopantetheinyl transferase EntD (siderophore biosynthesis) (COG2977)
- YbbP: Predicted ABC-type transport system involved in lysophospholipase L1 biosynthesis, permease component (COG3127)
- BenE: Predicted benzoate:H+ symporter BenE (COG3135)
- Dit1: Pyoverdine/tyrosine isonitrile biosynthesis protein Dit1/PvcA (COG3207)
- GrsT: Surfactin synthase thioesterase subunit (COG3208)
- MbtH: MbtH family protein, regulates adenylation domains of NRPSs (COG3251)
- YktD: O-Methyltransferase involved in polyketide biosynthesis (COG3315)
- EntF2: Thioesterase domain of type I polyketide synthase or non-ribosomal peptide synthetase (COG3319)
- Lys2b: Thioester reductase domain of alpha aminoadipate reductase Lys2 and NRPSs (COG3320)
- PksD: Acyl transferase domain in polyketide synthase (PKS) enzymes (COG3321)
- LigB: Aromatic ring-opening dioxygenase, catalytic subunit, LigB family (COG3384)
- YdbO: 1,2-phenylacetyl-CoA epoxidase, catalytic subunit (COG3396)
- YcgG: Heme-dependent guanidine N-oxygenase, YqcI/YcgG/ChmN family (COG3403)
- BH0617: Predicted naringenin-chalcone synthase (COG3424)
- Gentisate 1,2-dioxygenase (COG3435)
- Axe1: Cephalosporin-C deacetylase or related acetyl esterase (COG3458)
- PaaB: 1,2-phenylacetyl-CoA epoxidase, PaaB subunit (COG3460)
- Maleate cis-trans isomerase (COG3473)
- PadC: Phenolic acid decarboxylase (COG3479)
- PcaH: Protocatechuate 3,4-dioxygenase beta subunit (COG3485)
- IucD: Lysine/ornithine N-monooxygenase (COG3486)
- PcbC: Isopenicillin N synthase and related dioxygenases (COG3491)
- HmgA: Homogentisate 1,2-dioxygenase (COG3508)
- AlsD: Alpha-acetolactate decarboxylase (COG3527)
- UriC: Uricase (urate oxidase) (COG3648)
- N-acyl-D-aspartate/D-glutamate deacylase (COG3653)
- MpaB: Rubber oxygenase, MpaB/RoxA/DUF2236 family (COG3662)
- Carotenoid cleavage dioxygenase or a related enzyme (COG3670)
- TynA: Cu2+-containing amine oxidase (COG3733)
- YCII: 5-chloro-2-hydroxyhydroquinone dehydrochlorinase TtfG, YCII superfamily (COG3795)
- DodA: Aromatic ring-cleaving dioxygenase (COG3805)
- Aromatic ring-opening dioxygenase, LigB subunit (COG3885)
- NahD: 2-hydroxychromene-2-carboxylate isomerase (COG3917)
- PhaF: Phasin, polyhydroxyalkanoate synthesis regulator (COG3937)
- Gcl: Glyoxylate carboligase (COG3960)
- MhpD: 2-keto-4-pentenoate hydratase (COG3971)
- BTP: Putative drug efflux pump, chlorhexidine efflux protein family (COG4125)
- YejF: ABC-type microcin C transport system, duplicated ATPase component YejF (COG4172)
- YejB: ABC-type microcin C transport system, permease component YejB (COG4174)
- YbbA: Predicted ABC-type transport system involved in lysophospholipase L1 biosynthesis, ATPase component (COG4181)
- YejE: ABC-type microcin C transport system, permease component YejE (COG4239)
- CphB: Cyanophycinase and related exopeptidases (COG4242)
- LimA: Limonene-1,2-epoxide hydrolase LimA/EphG (COG4308)
- BshC: Putative cysteine ligase BshC/YllA (bacillithiol biosynthesis) (COG4365)
- SrfB: Virulence factor SrfB-related protein (COG4457)
- SrfC: Virulence factor SrfC-related protein (COG4458)
- PduX: PduX protein involved in propanediol utilization and related proteins (COG4542)
- MhpF: Acetaldehyde dehydrogenase (acetylating) (COG4569)
- CcmL: Carboxysome shell and ethanolamine utilization microcompartment protein CcmK/EutM (COG4576)
- CcmK: Carboxysome shell and ethanolamine utilization microcompartment protein CcmL/EutN (COG4577)
- AcxC: Acetone carboxylase, gamma subunit (COG4647)
- FcbT1: TRAP-type mannitol/chloroaromatic compound transport system, periplasmic component (COG4663)
- FcbT3: TRAP-type mannitol/chloroaromatic compound transport system, large permease component (COG4664)
- FcbT2: TRAP-type mannitol/chloroaromatic compound transport system, small permease component (COG4665)
- Adc: Acetoacetate decarboxylase (COG4689)
- CatC1: Muconolactone delta-isomerase (COG4829)
- PduL: Propanediol utilization protein (COG4869)
- PduC: Propanediol dehydratase, large subunit (COG4909)
- PduE: Propanediol dehydratase, small subunit (COG4910)
- XpaC: 5-bromo-4-chloroindolyl phosphatase XpaC (COG4915)
- PhyH: Ectoine hydroxylase-related dioxygenase, phytanoyl-CoA dioxygenase (PhyH) family (COG5285)
- Homospermidine synthase (COG5310)
- PhaR: Polyhydroxyalkanoate synthesis regulator, binds DNA and PHA (COG5394)
- SnoaL: Polyketide cyclase, SnoaL/DnrD family (COG5485)
- Phasin: Polyhydroxyalkanoate inclusion-associated protein PhaP/PhaF, phasin family (COG5490)
- HcaF: 3-phenylpropionate/cinnamic acid dioxygenase, small subunit (COG5517)
- NifT: Nitrogen fixation protein NifT (COG5554)
